MNXR168168: reaction in the MetaNetX namespace

Reaction: 2 a 2-acyl-sn-glycero-3-phosphocholine = a 1,2-diacyl-sn-glycero-3-phosphocholine + sn-glycerol 3-phosphocholine
Not balanced or not checked.

The same reaction in each source database:
- Rhea 42364: 2 a 2-acyl-sn-glycero-3-phosphocholine = sn-glycerol 3-phosphocholine + a 1,2-diacyl-sn-glycero-3-phosphocholine
